OptFlux repository model iSR432: Nucleotide Sugar Metabolism
Organism: an organism that the file does not name
3 reactions.

1. glucose-1-phosphatethymidylyltransferase, EC 2.7.7.33
   DTTP C10H13N2O14P3 + D-Glucose 1-phosphate + H+ <-> DTDPglucose + Diphosphate  (cytosol)

2. dTDPglucose4,6-dehydratase, EC 4.2.1.46
   DTDPglucose -> DTDP-4-dehydro-6-deoxy-D-glucose + H2O  (cytosol)

3. dTDP-4-dehydrorhamnose3,5-epimerase, EC 5.1.3.13
   DTDP-4-dehydro-6-deoxy-D-glucose -> DTDP-4-dehydro-6-deoxy-L-mannose  (cytosol)